Organism: Homo sapiens
EC: 2.7.4.6
General function: Involved in nucleoside diphosphate kinase activity
Specific function: Major role in the synthesis of nucleoside triphosphates other than ATP. The ATP gamma phosphate is transferred to the NDP beta phosphate via a ping-pong mechanism, using a phosphorylated active-site intermediate. Probably has a role in normal hematopoiesis by inhibition of granulocyte differentiation and induction of apoptosis.
Domains: NDK (PF00334)

Reactions:
Adenosine triphosphate + nucleoside diphosphate = ADP+nucleoside triphosphate (experimental data)
reaction R00124 (experimental data)
reaction R00156 (experimental data)
reaction R00330 (experimental data)
reaction R00570 (experimental data)
reaction R00722 (experimental data)
reaction R01137 (experimental data)
reaction R01857 (experimental data)
reaction R02093 (experimental data)
reaction R02326 (experimental data)
reaction R02331 (experimental data)
reaction R03530 (experimental data)

Pathways:
Purine metabolism (map00230); Pyrimidine metabolism (map00240)

Associated metabolites:
Magnesium; Adenosine triphosphate; Guanosine triphosphate; Thymidine 5'-triphosphate; Cytidine triphosphate; ADP; Guanosine diphosphate; CDP; dTDP; Uridine 5'-diphosphate; Uridine triphosphate; IDP; Inosine triphosphate; dADP; Deoxyadenosine triphosphate; dGDP; dGTP; dCDP; dCTP; dUDP; Deoxyuridine triphosphate; dIDP; 2'-Deoxyinosine triphosphate

Gene Ontology:
Biological process: apoptotic process; induction of apoptosis; CTP biosynthetic process; GTP biosynthetic process; UTP biosynthetic process
Cellular component: mitochondrion
Function: adenyl ribonucleotide binding; binding; catalytic activity; phosphotransferase activity, phosphate group as acceptor; transferase activity; transferase activity, transferring phosphorus-containing groups; nucleoside binding; purine nucleoside binding; adenyl nucleotide binding; atp binding; nucleoside diphosphate kinase activity
Molecular function: nucleoside diphosphate kinase activity; ATP binding; metal ion binding
Process: nucleobase, nucleoside and nucleotide metabolic process; nucleobase, nucleoside, nucleotide and nucleic acid metabolic process; cellular nitrogen compound metabolic process; nitrogen compound metabolic process; metabolic process; pyrimidine nucleotide biosynthetic process; pyrimidine ribonucleoside triphosphate biosynthetic process; ctp biosynthetic process; nucleoside phosphate metabolic process; nucleotide metabolic process; pyrimidine nucleotide metabolic process; purine ribonucleoside triphosphate biosynthetic process; pyrimidine nucleoside triphosphate biosynthetic process; purine nucleoside triphosphate biosynthetic process; purine nucleotide biosynthetic process; gtp biosynthetic process; purine nucleotide metabolic process; utp biosynthetic process

References:
PMID 15489334, PMID 11157797, PMID 7638209

Protein: Nucleoside diphosphate kinase 3 (gene NME3, UniProt Q13232, HMDBP00113, locus 16q13.3); also called DR-nm23, NDK 3, NDP kinase 3, NDPKC, Nucleoside diphosphate kinase C, nm23-H3